Tpgs1 (MGI:MGI:106618)
Organism: Mus musculus
Type: Gene Ontology causal activity model

Annotated activities:
- Tpgs1 has microtubule binding [mutant phenotype: PMID 17360631]
- Tpgs1 acts causally upstream of or within chemical synaptic transmission [mutant phenotype: PMID 17360631]
- Tpgs1 acts causally upstream of or within sperm axoneme assembly [mutant phenotype: PMID 12242242]
- Tpgs1 acts causally upstream of or within adult behavior [mutant phenotype: PMID 12242242]
- Tpgs1 acts causally upstream of or within protein polyglutamylation (occurs in neuron) [mutant phenotype: PMID 17360631]
- Tpgs1 acts causally upstream of or within vesicle localization [mutant phenotype: PMID 17360631]
- Tpgs1 has protein binding; input Map2 [physical interaction: PMID 17360631]
- Tpgs1 has protein binding; input Ttll1 [physical interaction: PMID 17360631]
- Tpgs1 has tubulin binding [direct assay: PMID 17360631]
- Tpgs1 has tubulin-glutamic acid ligase activity [direct assay: PMID 17360631]
Other statements:
- Tpgs1 (located in membrane) [sequence similarity: PMID 12242242]